Reaction: Isonicotinoylradical (MNXM1100922) + diazenium (MNXM739757) + 2 H2O (WATER) = isoniazid (MNXM4018) + H2O2 (MNXM732620)
Not balanced or not checked.
Compounds:
- Isonicotinoylradical (MNXM1100922; chebi:181409), C6H4NO, charge 0, SMILES O=[C]C1=CC=NC=C1
- diazenium (MNXM739757; chebi:30094), H3N2, charge 1, SMILES [H]N=[N+]([H])[H]
- H2O (WATER; mnx:WATER), H2O, charge 0, SMILES [H]O[H]
- isoniazid (MNXM4018; chebi:6030), C6H7N3O, charge 0, SMILES NNC(=O)C1=CC=NC=C1
- H2O2 (MNXM732620; chebi:16240), H2O2, charge 0, SMILES [H]OO[H]

The same reaction in each source database:
- KEGG: Isoniazid + Hydrogen peroxide <=> Isonicotinoyl radical + Diimine + 2 H2O

Names: isoniazid:hydrogen-peroxide oxidoreductase; catalase peroxidase; myeloperoxidase
EC numbers: 1.11.1.21 (catalase peroxidase); 1.11.2.2 (myeloperoxidase)
Source identifiers: KEGG R11906
MetaNetX MNXR163534
